Glutathione metabolism in Kluyveromyces lactis NRRL Y-1140
Subsystem of OptFlux repository model iOD907, a genome-scale metabolic model of Kluyveromyces lactis NRRL Y-1140. It holds 6 reactions and 11 genes.

- 2 C00051 Glutathione + C00006 NADP+ <=> C00127_Glutathione disulfide_C20H32N6O12S2 + C00005 NADPH + C00080 H+ in the mitochondrial. R00115 C4 (2Glutathione+NADP+<=>Glutathionedisulfide+NADPH+H+) (EC 1.8.1.7), encoded by GLR1_KLLA0E24069g.
- C15498 ROOH + C02090 Trypanothione <=> C00001 H2O + C03170_Trypanothione disulfide_C27H47N9O10S2 + C01335 ROH HOR in the cytoplasmic. R08362 C3 (Trypanothione+ROOH<=>Trypanothionedisulfide+H2O+ROH) (EC 1.11.1.15), encoded by AHP1_KLULA_KLLA0F20009g or DOT15_KLULA_KLLA0D14333g or HYR1_KLULA_KLLA0F06732g or PRX1A_KLULA_KLLA0E20285g or PRX1B_KLULA_KLLA0A02651g or TSA1_KLULA_KLLA0B01628g.
- C00001 H2O + C00051 Glutathione => C00025 L-Glutamate + C01419 Cys-Gly in the cytoplasmic. R00494 C3 (Glutathione+H2O=>Cys-Gly+L-Glutamate) (EC 2.3.2.2, 3.4.19.13), encoded by ECM38_F_KLULA_KLLA0F23012g or ECM38_KLULA_KLLA0C05236g.
- C00025 L-Glutamate + C00002 ATP + C00097 L-Cysteine => C00669 gamma-L-Glutamyl-L-cysteine + C00008 ADP + C00009 Orthophosphate in the cytoplasmic. R00894 C3 (ATP+L-Glutamate+L-Cysteine=>ADP+Orthophosphate+gamma-L-Glutamyl-L-cysteine) (EC 6.3.2.2), encoded by GSH1_KLULA_KLLA0F14058g.
- C00002 ATP + C00669 gamma-L-Glutamyl-L-cysteine + C00037 Glycine => C00008 ADP + C00051 Glutathione + C00009 Orthophosphate in the cytoplasmic. R00497 C3 (ATP+gamma-L-Glutamyl-L-cysteine+Glycine=>ADP+Orthophosphate+Glutathione) (EC 6.3.2.3), encoded by GSH2_KLULA_KLLA0F07557g.
- C15498 ROOH + C16663_Tryparedoxin <=> C00001 H2O + C16664_Tryparedoxin disulfide + C01335 ROH HOR in the cytoplasmic. R08360 C3 (Tryparedoxin+ROOH<=>Tryparedoxindisulfide+H2O+ROH) (EC 1.11.1.15), encoded by AHP1_KLULA_KLLA0F20009g or DOT15_KLULA_KLLA0D14333g or HYR1_KLULA_KLLA0F06732g or PRX1A_KLULA_KLLA0E20285g or PRX1B_KLULA_KLLA0A02651g or TSA1_KLULA_KLLA0B01628g.